Enhanced hepatic clearance of thyroid hormones leading to thyroid follicular cell adenomas and carcinomas in the rat and mouse
Adverse outcome pathway 162, AOP-Wiki. Short name: thyroid follicular cell adenomas and carcinomas

Abstract:
This putative adverse outcome pathway (AOP) outlines potential key events leading to a tumor outcome in standard carcinogenicity models. This information is based largely on modes of action described previously in cited literature sources and is intended as a resource template for AOP development and data organization. Presentation in this Wiki does not indicate EPA acceptance of a particular pathway for a given reference agent, only that the information has been proposed in some manner. In addition, this putative AOP relates to the model species indicated and does not directly address issues of human relevance.

Events in order:
1. Key event: Induction, Upregulation of glucuronyltransferase activity [molecular level]
2. Key event: Increased, Clearance of thyroxine from serum [tissue level]
3. Key event: Thyroxine (T4) in serum, Decreased [tissue level]
4. Key event: Increased, Thyroid-stimulating hormone (TSH) [tissue level]
5. Key event: Increase, Hypertrophy and proliferation (follicular cell) [cellular level]
6. Key event: Increase, Hyperplasia (follicular cells) [cellular level]
7. Adverse outcome: Increase, Adenomas/carcinomas (follicular cell) [tissue level]

Causal links:
- Induction, Upregulation of glucuronyltransferase activity -> Increased, Clearance of thyroxine from serum (adjacent)
- Increased, Clearance of thyroxine from serum -> Thyroxine (T4) in serum, Decreased (adjacent)
- Thyroxine (T4) in serum, Decreased -> Increased, Thyroid-stimulating hormone (TSH) (adjacent)
- Increased, Thyroid-stimulating hormone (TSH) -> Increase, Hypertrophy and proliferation (follicular cell) (adjacent)
- Increase, Hypertrophy and proliferation (follicular cell) -> Increase, Hyperplasia (follicular cells) (adjacent)
- Increase, Hyperplasia (follicular cells) -> Increase, Adenomas/carcinomas (follicular cell) (adjacent)

Prototypical stressors: Phenobarbital (CAS 50-06-6); thiazopyr (CAS 117718-60-2); Pyrethrins and Pyrethroids

Taxa (evidence): Rattus sp. (high), mouse (moderate)

References:
1. Dellarco, V. L., McGregor, D., Berry, S. C., Cohen, S. M., and Boobis, A. R. (2006). Thiazopyr and thyroid disruption: case study within the context of the 2006 IPCS Human Relevance Framework for analysis of a cancer mode of action. Critical reviews in toxicology 36(10), 793-801, 10.1080/10408440600975242.
2. Finch, J. M., Osimitz, T. G., Gabriel, K. L., Martin, T., Henderson, W. J., Capen, C. C., Butler, W. H., and Lake, B. G. (2006). A mode of action for induction of thyroid gland tumors by Pyrethrins in the rat. Toxicology and applied pharmacology 214(3), 253-62, 10.1016/j.taap.2006.01.009.
3. Hurley, P. M. (1998). Mode of carcinogenic action of pesticides inducing thyroid follicular cell tumors in rodents. Environmental health perspectives 106(8), 437-45.